EC 2.4.1.14, sucrose-phosphate synthase (SABIO-RK enzyme)
Other names: UDP-glucose:D-fructose-6-phosphate 2-alpha-D-glucosyltransferase; UDP-glucose---fructose-phosphate glucosyltransferase; sucrosephosphate---UDP glucosyltransferase; UDP-glucose-fructose-phosphate glucosyltransferase; SPS; uridine diphosphoglucose-fructose phosphate glucosyltransferase; sucrose 6-phosphate synthase; sucrose phosphate synthetase; sucrose phosphate-uridine diphosphate glucosyltransferase; sucrose phosphate synthase
Class: Transferases > Glycosyltransferases > Hexosyltransferases

Reactions measured:
- D-Fructose 6-phosphate + UDPglucose <-> UDP + Sucrose 6-phosphate
- UDP-D-glucose + D-Fructose 6-phosphate <-> UDP + Sucrose 6-phosphate
- D-Fructose + UDPglucose <-> UDP + Sucrose